Reaction catalysed:
- 2-oxobutanoate + acetyl-CoA + H2O = (R)-2-ethylmalate + CoA + H(+)
Rhea reactions: 2-oxobutanoate + acetyl-CoA + H2O = (R)-2-ethylmalate + CoA + H(+) (RHEA:23040)

This is EC 2.3.3.6, 2-ethylmalate synthase.
Other names: (R)-2-ethylmalate 2-oxobutanoyl-lyase (CoA-acetylating); 2-ethylmalate-3-hydroxybutanedioate synthase; propylmalate synthase; propylmalic synthase
Class: Transferases (EC 2.-.-.-) > Acyltransferases (EC 2.3.-.-) > Acyl groups converted into alkyl groups on transfer (EC 2.3.3.-)
Comments:
- Also acts on (R)-2-(n-propyl)-malate.
- Formerly EC 4.1.3.33.
